Pelubiprofen (JAN/INN)
KEGG drug D01865

Properties:
  Formula: C16H18O3
  Exact mass: 258.1256
  Mol weight: 258.3123

Efficacy:
  Analgesic, Anti-inflammatory

Class:
  Anti-inflammatory
  DG01504  Nonsteroidal anti-inflammatory drug (NSAID)
  DG01908  Anti-inflammatory drug, propionic acid derivatives

Classification:
  Drug groups > Anti-inflammatory > DG01504  Nonsteroidal anti-inflammatory drug (NSAID) > DG01908  Anti-inflammatory drug, propionic acid derivatives

Cross-references:
  CAS: 69956-77-0
  PubChem: 7848927
  ChEBI: 31970
  LigandBox: D01865
  NIKKAJI: J227.578C
